Class: enzyme

Members:
paraoxonase 1: PON1 (paraoxonase 1)
paraoxonase 2: PON2 (paraoxonase 2)
paraoxonase 3: PON3 (paraoxonase 3)

Target family: Paraoxonase (PON) family